Synthesis of Ferulenol by Engineered Escherichia coli: Structural Elucidation by Using the In Silico Tools
Synthesis of Ferulenol by Engineered Escherichia coli: Structural Elucidation by Using the In Silico Tools. Anuwatchakij Klamrak, et al. Molecules. 2021 Oct;26(20):6264. PMC8537342, F1

Proposed biosynthetic pathway of ferulenol (2) and its isomeric structure (3) reconstructed in E. coli BL21(DE3)pLysS carrying pCDFDuet-AtaPT-CstDXS, where 4HC (1) was the fed precursor. Note that both products can be formed without any supply of prenyl donors (i.e., FPP) and secreted into the culture medium. PYR = pyruvate; G3P = glyceraldehyde 3-phosphate; IPP = isopentenyl pyrophosphate; DMAPP = dimethylallyl pyrophosphate; GPP = geranyl pyrophosphate; FPP = farnesyl pyrophosphate; IDI = isopentenyl pyrophosphate isomerase; IspA = geranyl pyrophosphate synthase and farnesyl pyrophosphate synthase.
